GBP1: innate immunity interactions
Curated in InnateDB. Organism: Homo sapiens.

- Complex of 3 interactors (transcriptional regulation; GBP1 dna). electrophoretic mobility supershift assay, PMID 10557076
- GBP1 interacts with IRF9 (physical association; GBP1 dna). chromatin immunoprecipitation assays, epithelial cell, adrenocortical carcinoma cell, PMID 16195385
- IRF1 interacts with GBP1 (transcriptional regulation; GBP1 dna). electrophoretic mobility supershift assay, PMID 10557076
- IRF2 interacts with GBP1 (transcriptional regulation; GBP1 dna). electrophoretic mobility supershift assay, PMID 10557076
- ISG15 interacts with GBP1 (physical association). affinity chromatography technology, PMID 16009940; unspecified method, epithelial cell, cervical cancer cell line, PMID 16009940
- PRMT1 interacts with GBP1 (physical association; GBP1 dna). chromatin immunoprecipitation assays, fibrosarcoma cell line, PMID 19136629
- STAT1 interacts with GBP1 (physical association; GBP1 dna). unspecified method, PMID 9551929; chromatin immunoprecipitation assays, epithelial cell, adrenocortical carcinoma cell, PMID 16195385; chromatin immunoprecipitation assays, fibrosarcoma cell line, PMID 19136629
- STAT2 interacts with GBP1 (physical association; GBP1 dna). chromatin immunoprecipitation assays, epithelial cell, adrenocortical carcinoma cell, PMID 16195385